Target: SMAD9
Organism: Homo sapiens
Identifier: O15198
Protein name: SMAD family member 9

Regulation collected from pathway and interaction resources:
- ACVR1 (Activin receptor type-1) activates SMAD9 [BEL-Large-Corpus, HPRD, PhosphoPoint, SPIKE, Wang; PMID 10583507, 11792802, 16189514]
- BMPR1A (Bone morphogenetic protein receptor type-1A) activates SMAD9 [BEL-Large-Corpus, SIGNOR, Wang; PMID 11792802, 19620713]
- BMPR1B (Bone morphogenetic protein receptor type-1B) activates SMAD9 [BEL-Large-Corpus, SIGNOR, Wang; PMID 11792802, 19620713]
- PPM1A (Protein phosphatase 1A) inhibits SMAD9 [NCI-PID, Wang; PMID 16931515]
- SMG1 (Serine/threonine-protein kinase SMG1) acts on SMAD9 [HPRD, PhosphoPoint; PMID 15231748]
- SMURF1 (E3 ubiquitin-protein ligase SMURF1) inhibits SMAD9 [KEGG, SIGNOR; PMID 22298955]
- SMURF2 (E3 ubiquitin-protein ligase SMURF2) inhibits SMAD9 [SIGNOR; PMID 22298955]
- Signalling regulators without a cited paper, each activates SMAD9: ACVR1B+ACVR2B, ACVR1+ACVR2A, ACVR1+ACVR2B, ACVR1+AMHR2, ACVR1+BMPR2, ACVR2A+ACVRL1, ACVR2A+BMPR1A, ACVR2A+BMPR1B, ACVR2B+BMPR1A, ACVR2B+BMPR1B, ACVR2B+TGFBR1, ACVRL1+BMPR2, AMHR2+BMPR1A, AMHR2+BMPR1B, BMPR1A+BMPR2, BMPR1B+BMPR2 [KEGG-MEDICUS]; ACVR2A, ACVR2B, AMH, AMHR2, BMP2, BMP4, BMP7, BMPR2, CAV1, CSNK2B, ENG, GDF2, HJV, RGMA, RGMB, TGFB1, TGFB2, TGFB3, TGFBR2 [Wang]
- Signalling regulators without a cited paper, each inhibits SMAD9: ACVRL1, MAPK1, MAPK3, PPP1CA, SMAD6, SMAD7, TGFBR1 [Wang]
- Signalling regulators without a cited paper, each acts on SMAD9: MAPK14 [PhosphoSite, iPTMnet]
- AR (Androgen receptor) regulates transcription of SMAD9 [HTRIdb; PMID 20610535]
- FOXP3 (Forkhead box protein P3) regulates transcription of SMAD9 [HTRIdb; PMID 20554955]
- Transcription factors without a cited paper, each regulates transcription of SMAD9: MYC [HOCOMOCO, JASPAR, RegNetwork, TRED, DoRothEA confidence C]
- hsa-miR-100 targets the mRNA of SMAD9 [miRTarBase; PMID 34256859]
- hsa-miR-203a-3p targets the mRNA of SMAD9 [miRTarBase; PMID 31788111]
- Phosphorylation at Thr136 by MAPK14 [PhosphoSite]
- Binding partners, no direction known: ABTB1 [HPRD, SPIKE; PMID 15231748, 16189514]; ACTB [HPRD, SPIKE; PMID 15231748, 16189514]; AFF1 [HPRD, SPIKE; PMID 15231748]; AP2A1 [HPRD, SPIKE; PMID 15231748, 16189514]; ARHGAP9 [HPRD, SPIKE; PMID 15231748, 16189514]; ARID1B [HPRD, SPIKE; PMID 15231748]; ARNT [HPRD, SPIKE; PMID 15231748]; ASB2 [HPRD, SPIKE; PMID 15231748, 16189514]; ASH2L [HPRD, SPIKE; PMID 15231748, 16189514]; BAZ1A [HPRD, SPIKE; PMID 15231748]; CEP135 [HPRD, SPIKE; PMID 15231748]; CHPF [HPRD, SPIKE; PMID 15231748]; CLPB [HPRD, SPIKE; PMID 15231748]; CSH1 [HPRD, SPIKE; PMID 15231748, 16189514]; CTR9 [HPRD, SPIKE; PMID 15231748]; CXXC5 [HPRD, SPIKE; PMID 15231748, 16189514]; CYP11A1 [HPRD, SPIKE; PMID 15231748, 16189514]; DIAPH3 [HPRD, SPIKE; PMID 15231748]; DKK1 [HPRD, SPIKE; PMID 15231748, 16189514]; DNAJA3 [HPRD, SPIKE; PMID 15231748, 16713569]; DNAJC7 [HPRD, SPIKE; PMID 15231748, 16189514]; DST [HPRD, SPIKE; PMID 15231748]; DSTN [HPRD, SPIKE; PMID 15231748, 16189514]; E4F1 [HPRD, SPIKE; PMID 15231748, 16189514]; EIF3C [HPRD, SPIKE; PMID 15231748, 16189514]; EIF3E [HPRD, SPIKE; PMID 15231748, 16189514]; EIF3F [HPRD, SPIKE; PMID 15231748, 16189514]; EPRS1 [HPRD, SPIKE; PMID 15231748, 16189514]; EVC2 [HPRD, SPIKE; PMID 15231748]; EXPH5 [HPRD, SPIKE; PMID 15231748]
- Binding partners, no direction known: FLI1 [HPRD, SPIKE; PMID 15231748, 16189514]; FTL [HPRD, SPIKE; PMID 15231748, 16189514]; GRN [HPRD, SPIKE; PMID 15231748, 16713569]; HEY1 [HPRD, SPIKE; PMID 15231748, 16189514]; HEYL [HPRD, SPIKE; PMID 15231748, 16189514]; KDM6A [HPRD, SPIKE; PMID 15231748]; KMT2B [HPRD, SPIKE; PMID 15231748]; KMT2D [HPRD, SPIKE; PMID 15231748]; LEMD3 [HINT, HPRD, HuRI, IntAct, Lit-BM-17, SPIKE; PMID 33961781, 15231748, 32296183, 26186194]; LMO4 [HPRD, SPIKE; PMID 15231748]; LRP5 [HPRD, SPIKE; PMID 15231748]; MACO1 [HPRD, SPIKE; PMID 15231748]; MAN1A2 [HPRD, SPIKE; PMID 15231748]; MAN1C1 [HPRD, SPIKE; PMID 15231748]; MBD1 [HPRD, SPIKE; PMID 15231748, 16713569]; MCM3AP [HPRD, SPIKE; PMID 15231748]; MGAT1 [HPRD, SPIKE; PMID 15231748, 16189514]; MTMR10 [HPRD, SPIKE; PMID 15231748]; MTMR11 [HPRD, SPIKE; PMID 15231748]; NAGK [HPRD, SPIKE; PMID 15231748, 16189514]; OTUB1 [HPRD, SPIKE; PMID 15231748, 16189514]; PABPC4 [HPRD, SPIKE; PMID 15231748]; PAPPA [HPRD, SPIKE; PMID 15231748]; PELP1 [HPRD, SPIKE; PMID 15231748]; PHKA2 [HPRD, SPIKE; PMID 15231748]; PIR [HPRD, SPIKE; PMID 15231748, 16189514]; PKP2 [HPRD, SPIKE; PMID 15231748]; PLEC [HPRD, SPIKE; PMID 15231748]; PNPLA2 [HPRD, SPIKE; PMID 15231748, 16189514]; PPARD [HPRD, SPIKE; PMID 15231748, 16189514]
- Binding partners, no direction known: PPP2R5E [HPRD, SPIKE; PMID 15231748]; PSAP [HPRD, SPIKE; PMID 15231748, 16713569]; PSMD8 [HPRD, SPIKE; PMID 15231748, 16189514]; QARS1 [HPRD, SPIKE; PMID 15231748, 16189514]; RANBP9 [HPRD, SPIKE; PMID 15231748]; RFX1 [HPRD, SPIKE; PMID 15231748]; RMND5A [HPRD, SPIKE; PMID 15231748]; RNF123 [HPRD, SPIKE; PMID 15231748]; RRBP1 [HPRD, SPIKE; PMID 15231748]; SECISBP2 [HPRD, SPIKE; PMID 15231748, 16713569]; SF3B1 [HPRD, SPIKE; PMID 15231748]; SIL1 [HPRD, SPIKE; PMID 15231748]; SKIC3 [HPRD, SPIKE; PMID 15231748]; SMAD3 [HINT, HPRD; PMID 33961781, 15231748]; SNRNP70 [HPRD, SPIKE; PMID 15231748]; SPTBN1 [HPRD, SPIKE; PMID 15231748]; TBCD [HPRD, SPIKE; PMID 15231748, 16189514]; TERF1 [HPRD, SPIKE; PMID 15231748]; TINAGL1 [HPRD, SPIKE; PMID 15231748, 16189514]; TRIM29 [HPRD, SPIKE; PMID 15231748, 16189514]; TRIP12 [HPRD, SPIKE; PMID 15231748]; TWNK [HPRD, SPIKE; PMID 15231748]; UBA6 [HPRD, SPIKE; PMID 15231748]; UBE3A [HPRD, SPIKE; PMID 15231748, 16713569]; UBQLN1 [HPRD, SPIKE; PMID 15231748, 16713569]; UBQLN4 [HPRD, SPIKE; PMID 15231748, 16713569]; UNC45A [HPRD, SPIKE; PMID 15231748]; VPS8 [HPRD, SPIKE; PMID 15231748]; YWHAQ [HPRD, SPIKE; PMID 15231748, 16713569]; ZEB2 [HPRD, SPIKE; PMID 15231748]
- Binding partners, no direction known: ZNF557 [HPRD, SPIKE; PMID 15231748, 16189514]; ZNF587 [HPRD, SPIKE; PMID 15231748, 16189514]; ZNF592 [HPRD, SPIKE; PMID 15231748]; ZNF83 [HPRD, SPIKE; PMID 15231748]; ZSCAN4 [HPRD, SPIKE; PMID 15231748]

Intercellular roles and location: intracellular